CellML model, repository ModelEngineering/ExplorerSB: Computational Modeling of the Dynamics of the MAP Kinase Cascade Activated by Surface and Internalized EGF Receptors

Publication: PMID 11923843

This CellML model runs in both OpenCell and COR to produce graphs similar to the figures in the published paper. Units have been checked and are consistent. The same model in the BioModels Database was a very helpful guide during the translation process. In order to produce the graphs in the paper, the following rescalings were used: a) concentrations initially in ng/mL were rescaled to molecules per cell (10E-18 x Na/MW with Na = 6.022E23, MW = 6045 and cell volume of 1E-12L) b) first order rate constants were rescaled from /sec to /minute c) second order rate constants were rescaled to /(minute x molecule)
ABSTRACT: We present a computational model that offers an integrated quantitative, dynamic, and topological representation of intracellular signal networks, based on known components of epidermal growth factor (EGF) receptor signal pathways. The model provides insight into signal-response relationships between the binding of EGF to its receptor at the cell surface and the activation of downstream proteins in the signaling cascade. It shows that EGF-induced responses are remarkably stable over a 100-fold range of ligand concentration and that the critical parameter in determining signal efficacy is the initial velocity of receptor activation. The predictions of the model agree well with experimental analysis of the effect of EGF on two downstream responses, phosphorylation of ERK-1/2 and expression of the target gene, c-fos.
The original paper reference is cited below:
Computational modeling of the dynamics of the MAP kinase cascade activated by surface and internalized EGF receptors, Birgit Schoeberl, Claudia Eichler-Jonsson, Ernst Dieter Gilles, Gertraud Muller, 2002, Nature Biotechnology, 20, 370 - 375. PubMed ID: 11923843

Component c1
  values: c1 = 4962 molecules
  d(c1)/dtime = 0
Component c2
  values: c2 = 50000 molecules
  d(c2)/dtime = v13 - (v1 + v6)
Component c3
  values: c3 = 0 molecules
  d(c3)/dtime = v1 - 2 * v2
Component c4
  values: c4 = 0 molecules
  d(c4)/dtime = v2 - v3
Component c5
  values: c5 = 0 molecules
  d(c5)/dtime = v3 - (v7 + v8)
Component c6
  values: c6 = 0 molecules
  d(c6)/dtime = v6 - (v10 + v60)
Component c7
  values: c7 = 0 molecules
  d(c7)/dtime = v4 - v5
Component c8
  values: c8 = 0 molecules
  d(c8)/dtime = v7 + v12 - (v14 + v62)
Component c9
  values: c9 = 0 molecules
  d(c9)/dtime = v5 + v107 + v110 + v113 + v116 + v119 + v122 + v125 - v15
Component c10
  values: c10 = 0 molecules
  d(c10)/dtime = v10 - 2 * v11
Component c11
  values: c11 = 0 molecules
  d(c11)/dtime = v11 - v12
Component c12
  values: c12 = 81000 molecules
  d(c12)/dtime = v15 - (v4 + v106 + v109 + v112 + v115 + v118 + v121 + v124)
Component c13
  values: c13 = 0 molecules
  d(c13)/dtime = v61
Component c14
  values: c14 = 12000 molecules
  d(c14)/dtime = -(v8 + v14)
Component c15
  values: c15 = 0 molecules
  d(c15)/dtime = v8 + v32 + v34 + v37 + v39 - (v16 + v22 + v102)
Component c16
  values: c16 = 0 molecules
  d(c16)/dtime = -(v10 + v61)
Component c17
  values: c17 = 0 molecules
  d(c17)/dtime = v14 + v79 + v80 + v81 + v82 + v102 - (v63 + v69)
Component c18
  values: c18 = 0 molecules
  d(c18)/dtime = v5 + v9 + v63 - v64
Component c19
  values: c19 = 0 molecules
  d(c19)/dtime = v66 + v64 + v68 + v105 + v107 - (v65 + v67 + v80)
Component c20
  values: c20 = 0 molecules
  d(c20)/dtime = v65 + v108 + v110 - v66
Component c21
  values: c21 = 0 molecules
  d(c21)/dtime = v67 + v111 + v113 - v68
Component c22
  values: c22 = 11000 molecules
  d(c22)/dtime = v35 - (v16 + v24 + v38 + v63 + v71)
Component c23
  values: c23 = 0 molecules
  d(c23)/dtime = v16 - (v4 + v9 + v17)
Component c24
  values: c24 = 26300 molecules
  d(c24)/dtime = v35 - (v17 + v25 + v40 + v64 + v72)
Component c25
  values: c25 = 0 molecules
  d(c25)/dtime = v17 + v19 + v21 - (v18 + v20 + v34 + v105 + v106)
Component c26
  values: c26 = 72000 molecules
  d(c26)/dtime = v21 + v31 + v68 + v78 - (v18 + v26 + v65 + v73)
Component c27
  values: c27 = 0 molecules
  d(c27)/dtime = v18 - (v19 + v108 + v109)
Component c28
  values: c28 = 0 molecules
  d(c28)/dtime = v19 + v27 - v28
Component c29
  values: c29 = 0 molecules
  d(c29)/dtime = v20 - (v21 + v111 + v112)
Component c30
  values: c30 = 40000 molecules
  d(c30)/dtime = v33 + v34 + v80 - (v35 + v41 + v83)
Component c31
  values: c31 = 101000 molecules
  d(c31)/dtime = v36 - (v22 + v69)
Component c32
  values: c32 = 0 molecules
  d(c32)/dtime = v22 - (v23 + v103)
Component c33
  values: c33 = 0 molecules
  d(c33)/dtime = v23 - (v24 + v37 + v41 + v104)
Component c34
  values: c34 = 0 molecules
  d(c34)/dtime = v24 - (v25 + v39 + v114 + v115)
Component c35
  values: c35 = 0 molecules
  d(c35)/dtime = v25 + v27 + v31 + v41 - (v117 + v118 + v26 + v30 + v32)
Component c36
  values: c36 = 0 molecules
  d(c36)/dtime = v26 - (v27 + v120 + v121)
Component c37
  values: c37 = 0 molecules
  d(c37)/dtime = v30 - (v31 + v123 + v124)
Component c38
  values: c38 = 0 molecules
  d(c38)/dtime = v32 + v40 + v79 - v33
Component c39
  values: c39 = 0 molecules
  d(c39)/dtime = v38 + v39 + v82 - v40
Component c40
  values: c40 = 0 molecules
  d(c40)/dtime = v33 + v37 + v81 - (v36 + v38)
Component c41
  values: c41 = 40000 molecules
  d(c41)/dtime = v43 + v85 - (v28 + v75)
Component c42
  values: c42 = 0 molecules
  d(c42)/dtime = v28 - v29
Component c43
  values: c43 = 0 molecules
  d(c43)/dtime = v29 - (v20 + v30)
Component c44
  values: c44 = 40000 molecules
  d(c44)/dtime = v43 + v85 - (v42 + v84)
Component c45
  values: c45 = 0 molecules
  d(c45)/dtime = v29 + v45 + v47 - (v42 + v44 + v46)
Component c46
  values: c46 = 0 molecules
  d(c46)/dtime = v42 - v43
Component c47
  values: c47 = 2.2e+07 molecules
  d(c47)/dtime = v51 + v93 - (v44 + v86)
Component c48
  values: c48 = 0 molecules
  d(c48)/dtime = v44 - v45
Component c49
  values: c49 = 0 molecules
  d(c49)/dtime = v45 + v49 - (v46 + v50)
Component c50
  values: c50 = 0 molecules
  d(c50)/dtime = v46 - v47
Component c51
  values: c51 = 0 molecules
  d(c51)/dtime = v47 + v53 + v55 - (v48 + v52 + v54)
Component c52
  values: c52 = 0 molecules
  d(c52)/dtime = v48 - v49
Component c53
  values: c53 = 40000 molecules
  d(c53)/dtime = v49 + v51 + v91 + v93 - (v48 + v50 + v90 + v92)
Component c54
  values: c54 = 0 molecules
  d(c54)/dtime = v50 - v51
Component c55
  values: c55 = 2.1e+07 molecules
  d(c55)/dtime = v59 + v101 - (v52 + v94)
Component c56
  values: c56 = 0 molecules
  d(c56)/dtime = v52 - v53
Component c57
  values: c57 = 0 molecules
  d(c57)/dtime = v53 + v57 - (v54 + v58)
Component c58
  values: c58 = 0 molecules
  d(c58)/dtime = v54 - v55
Component c59
  values: c59 = 0 molecules
  d(c59)/dtime = v55 - v56
Component c60
  values: c60 = 1e+07 molecules
  d(c60)/dtime = v57 + v59 + v99 + v101 - (v56 + v58 + v98 + v100)
Component c61
  values: c61 = 0 molecules
  d(c61)/dtime = v56 - v57
Component c62
  values: c62 = 0 molecules
  d(c62)/dtime = v58 - v59
Component c63
  values: c63 = 0 molecules
  d(c63)/dtime = v69 + v103 - v70
Component c64
  values: c64 = 0 molecules
  d(c64)/dtime = v70 + v104 - (v71 + v81 + v83)
Component c65
  values: c65 = 0 molecules
  d(c65)/dtime = v71 + v114 + v116 - (v72 + v82)
Component c66
  values: c66 = 0 molecules
  d(c66)/dtime = v72 + v74 + v78 + v83 + v117 + v119 - (v73 + v77 + v79)
Component c67
  values: c67 = 0 molecules
  d(c67)/dtime = v73 + v120 + v122 - v74
Component c68
  values: c68 = 0 molecules
  d(c68)/dtime = v77 + v123 + v125 - v78
Component c69
  values: c69 = 0 molecules
  d(c69)/dtime = v66 + v74 - v75
Component c70
  values: c70 = 0 molecules
  d(c70)/dtime = v75 - v76
Component c71
  values: c71 = 0 molecules
  d(c71)/dtime = v76 - (v67 + v77)
Component c72
  values: c72 = 0 molecules
  d(c72)/dtime = v76 + v87 + v89 - (v84 + v86 + v88)
Component c73
  values: c73 = 0 molecules
  d(c73)/dtime = v84 - v85
Component c74
  values: c74 = 0 molecules
  d(c74)/dtime = v86 - v87
Component c75
  values: c75 = 0 molecules
  d(c75)/dtime = v87 + v91 - (v92 + v88)
Component c76
  values: c76 = 0 molecules
  d(c76)/dtime = v88 - v89
Component c77
  values: c77 = 0 molecules
  d(c77)/dtime = v89 + v95 + v97 - (v90 + v94 + v96)
Component c78
  values: c78 = 0 molecules
  d(c78)/dtime = v90 - v91
Component c79
  values: c79 = 0 molecules
  d(c79)/dtime = v92 - v93
Component c80
  values: c80 = 0 molecules
  d(c80)/dtime = v94 - v95
Component c81
  values: c81 = 0 molecules
  d(c81)/dtime = v95 + v99 - (v96 + v100)
Component c82
  values: c82 = 0 molecules
  d(c82)/dtime = v96 - v97
Component c83
  values: c83 = 0 molecules
  d(c83)/dtime = v97 - v98
Component c84
  values: c84 = 0 molecules
  d(c84)/dtime = v98 - v99
Component c85
  values: c85 = 0 molecules
  d(c85)/dtime = v100 - v101
Component c86
  values: c86 = 0 molecules
  d(c86)/dtime = v60
Component c87
  values: c87 = 0 molecules
  d(c87)/dtime = v62
Component c88
  values: c88 = 0 molecules
  d(c88)/dtime = v106 - v107
Component c89
  values: c89 = 0 molecules
  d(c89)/dtime = v109 - v110
Component c90
  values: c90 = 0 molecules
  d(c90)/dtime = v112 - v113
Component c91
  values: c91 = 0 molecules
  d(c91)/dtime = v115 - v116
Component c92
  values: c92 = 0 molecules
  d(c92)/dtime = v118 - v119
Component c93
  values: c93 = 0 molecules
  d(c93)/dtime = v121 - v122
Component c94
  values: c94 = 0 molecules
  d(c94)/dtime = v124 - v125
Component Raf_activation
  Raf_activation = c45 + c46 + c48 + c50 + c72 + c73 + c74 + c76
Component MEKPP_total
  MEKPP_total = c51 + c77
Component ERKPP_total
  ERKPP_total = c59 + c83
Component Ras_GTP_total
  Ras_GTP_total = c42 + c28 + c70 + c69
Component ShcP_total
  ShcP_total = c33 + c34 + c35 + c36 + c37 + c38 + c39 + c40 + c64 + c65 + c66 + c67 + c68 + c91 + c92 + c93 + c94
Component EGF_EGFR_totalx2
  EGF_EGFR_totalx2 = 2 * (c5 + c7 + c8 + c11 + c15 + c17 + c18 + c19 + c20 + c21 + c23 + c25 + c27 + c29 + c32 + c33 + c34 + c35 + c36 + c37 + c63 + c64 + c65 + c66 + c67 + c68 + c88 + c89 + c90 + c91 + c92 + c93 + c94)
Component v1
  v1 = k1 * c1 * c2 - kd1 * c3
Component v2
  v2 = k2 * c3 * c3 - kd2 * c4
Component v3
  v3 = k3 * c4 - kd3 * c5
Component v4
  v4 = k4 * c23 * c12 - kd4 * c7
Component v5
  v5 = k5 * c7
Component v6
  v6 = k6 * c2 - kd6 * c6
Component v7
  v7 = k6 * c5
Component v8
  v8 = k8 * c5 * c14 - kd8 * c15
Component v9
  v9 = k6 * c23
Component v10
  v10 = k10b * c6 * c16 - kd10 * c10
Component v11
  v11 = k2 * c10 * c10 - kd2 * c11
Component v12
  v12 = k3 * c11 - kd3 * c8
Component v13
  v13 = k13 * 1
Component v14
  v14 = k8 * c8 * c14 - kd8 * c17
Component v15
  v15 = k15 * c9
Component v16
  v16 = k16 * c22 * c15 - kd16 * c23
Component v17
  v17 = k17 * c24 * c23 - kd17 * c25
Component v18
  v18 = k18 * c26 * c25 - kd18 * c27
Component v19
  v19 = k19 * c27 - kd19 * c28 * c25
Component v20
  v20 = k20 * c25 * c43 - kd20 * c29
Component v21
  v21 = k21 * c29 - kd21 * c25 * c26
Component v22
  v22 = k22 * c31 * c15 - kd22 * c32
Component v23
  v23 = k23 * c32 - kd23 * c33
Component v24
  v24 = k16 * c22 * c33 - kd24 * c34
Component v25
  v25 = k25 * c24 * c34 - kd25 * c35
Component v26
  v26 = k18 * c26 * c35 - kd18 * c36
Component v27
  v27 = k19 * c36 - kd19 * c35 * c28
Component v28
  v28 = k28 * c28 * c41 - kd28 * c42
Component v29
  v29 = k29 * c42 - kd29 * c43 * c45
Component v30
  v30 = k20 * c35 * c43 - kd20 * c37
Component v31
  v31 = k21 * c37 - kd21 * c35 * c26
Component v32
  v32 = k32 * c35 - kd32 * c38 * c15
Component v33
  v33 = k33 * c38 - kd33 * c40 * c30
Component v34
  v34 = k34 * c25 - kd34 * c15 * c30
Component v35
  v35 = k35 * c30 - kd35 * c24 * c22
Component v36
  v36 = Vm36 * c40 / (Km36 + c40)
Component v37
  v37 = k37 * c33 - kd37 * c15 * c40
Component v38
  v38 = k16 * c22 * c40 - kd24 * c39
Component v39
  v39 = k37 * c34 - kd37 * c15 * c39
Component v40
  v40 = k40 * c24 * c39 - kd40 * c38
Component v41
  v41 = k41 * c30 * c33 - kd41 * c35
Component v42
  v42 = k42 * c44 * c45 - kd42 * c46
Component v43
  v43 = k43 * c46
Component v44
  v44 = k44 * c47 * c45 - kd44 * c48
Component v45
  v45 = k45 * c48
Component v46
  v46 = k44 * c49 * c45 - kd44 * c50
Component v47
  v47 = k47 * c50
Component v48
  v48 = k48 * c51 * c53 - kd48 * c52
Component v49
  v49 = k49 * c52
Component v50
  v50 = k50 * c53 * c49 - kd50 * c54
Component v51
  v51 = k49 * c54
Component v52
  v52 = k52 * c55 * c51 - kd52 * c56
Component v53
  v53 = k53 * c56
Component v54
  v54 = k52 * c51 * c57 - kd52 * c58
Component v55
  v55 = k55 * c58
Component v56
  v56 = k56 * c59 * c60 - kd56 * c61
Component v57
  v57 = k57 * c61
Component v58
  v58 = k58 * c60 * c57 - kd58 * c62
Component v59
  v59 = k59 * c62
Component v60
  v60 = k60 * c6
Component v61
  v61 = k61 * c16
Component v62
  v62 = k60 * c8
Component v63
  v63 = k16 * c17 * c22 - kd16 * c18
Component v64
  v64 = k17 * c24 * c18 - kd17 * c19
Component v65
  v65 = k18 * c26 * c19 - kd18 * c20
Component v66
  v66 = k19 * c20 - kd19 * c69 * c19
Component v67
  v67 = k20 * c71 * c19 - kd20 * c21
Component v68
  v68 = k21 * c21 - kd21 * c19 * c26
Component v69
  v69 = k22 * c31 * c17 - kd22 * c63
Component v70
  v70 = k23 * c63 - kd23 * c64
Component v71
  v71 = k16 * c22 * c64 - kd24 * c65
Component v72
  v72 = k25 * c24 * c65 - kd25 * c66
Component v73
  v73 = k18 * c26 * c66 - kd18 * c67
Component v74
  v74 = k19 * c67 - kd19 * c66 * c69
Component v75
  v75 = k28 * c69 * c41 - kd28 * c70
Component v76
  v76 = k29 * c70 - kd29 * c71 * c72
Component v77
  v77 = k20 * c71 * c66 - kd20 * c68
Component v78
  v78 = k21 * c68 - c26 * kd21 * c66
Component v79
  v79 = k32 * c66 - kd32 * c17 * c38
Component v80
  v80 = k34 * c19 - kd34 * c17 * c30
Component v81
  v81 = k37 * c64 - kd37 * c17 * c40
Component v82
  v82 = k37 * c65 - kd37 * c17 * c39
Component v83
  v83 = k41 * c30 * c64 - kd41 * c66
Component v84
  v84 = k42 * c44 * c72 - kd42 * c73
Component v85
  v85 = k43 * c73
Component v86
  v86 = k44 * c47 * c72 - kd44 * c74
Component v87
  v87 = k45 * c74
Component v88
  v88 = k44 * c72 * c75 - kd44 * c76
Component v89
  v89 = k47 * c76
Component v90
  v90 = k48 * c77 * c53 - kd48 * c78
Component v91
  v91 = k49 * c78
Component v92
  v92 = k50 * c53 * c75 - kd50 * c79
Component v93
  v93 = k49 * c79
Component v94
  v94 = k52 * c55 * c77 - kd52 * c80
Component v95
  v95 = k53 * c80
Component v96
  v96 = k52 * c77 * c81 - kd52 * c82
Component v97
  v97 = k55 * c82
Component v98
  v98 = k56 * c83 * c60 - kd56 * c84
Component v99
  v99 = k57 * c84
Component v100
  v100 = k58 * c60 * c81 - kd58 * c85
Component v101
  v101 = k59 * c85
Component v102
  v102 = k6 * c15 - kd6 * c17
Component v103
  v103 = k6 * c32 - kd6 * c63
Component v104
  v104 = k6 * c33 - kd6 * c64
Component v105
  v105 = k6 * c25 - kd6 * c19
Component v106
  v106 = k4 * c25 * c12 - kd4 * c88
Component v107
  v107 = k5 * c88
Component v108
  v108 = k6 * c27 - kd6 * c20
Component v109
  v109 = k4 * c27 * c12 - kd4 * c89
Component v110
  v110 = k5 * c89
Component v111
  v111 = k6 * c29 - kd6 * c21
Component v112
  v112 = k4 * c29 * c12 - kd4 * c90
Component v113
  v113 = k5 * c90
Component v114
  v114 = k6 * c34 - kd6 * c65
Component v115
  v115 = k4 * c34 * c12 - kd4 * c91
Component v116
  v116 = k5 * c91
Component v117
  v117 = k6 * c35 - kd6 * c66
Component v118
  v118 = k4 * c35 * c12 - kd4 * c92
Component v119
  v119 = k5 * c92
Component v120
  v120 = k6 * c36 - kd6 * c67
Component v121
  v121 = k4 * c36 * c12 - kd4 * c93
Component v122
  v122 = k5 * c93
Component v123
  v123 = k6 * c37 - kd6 * c68
Component v124
  v124 = k4 * c37 * c12 - kd4 * c94
Component v125
  v125 = k5 * c94
Component C
  values: RT = 50000 molecules
  C = RT * 1 / (kd1 / (k1 * c1) + 1)
Component reaction_rates
  values: k1 = 0.003 second order rate constant, kd1 = 0.228 first order rate constant, k2 = 0.001 second order rate constant, kd2 = 6 first order rate constant, k3 = 60 first order rate constant, kd3 = 0.6 first order rate constant, k4 = 1.038e-05 second order rate constant, kd4 = 0.0996 first order rate constant, k6 = 0.003 first order rate constant, kd6 = 0.3 first order rate constant, k8 = 0.0001 second order rate constant, kd8 = 12 first order rate constant, k10b = 3.25581 second order rate constant, kd10 = 0.66 first order rate constant, k13 = 130.2 first order rate constant, k15 = 600000 first order rate constant, k16 = 0.001 second order rate constant, kd16 = 16.5 first order rate constant, k17 = 0.001 second order rate constant, kd17 = 3.6 first order rate constant, k18 = 0.0015 second order rate constant, kd18 = 78 first order rate constant, k19 = 30 first order rate constant, kd19 = 1e-05 second order rate constant, k20 = 0.00021 second order rate constant, kd20 = 24 first order rate constant, k21 = 1.38 first order rate constant, kd21 = 2.2e-05 second order rate constant, k22 = 0.0021 second order rate constant, kd22 = 6 first order rate constant, k23 = 360 first order rate constant, kd23 = 36 first order rate constant, kd24 = 33 first order rate constant, k25 = 0.001 second order rate constant, kd25 = 1.284 first order rate constant, k28 = 0.0001 second order rate constant, kd28 = 0.318 first order rate constant, k29 = 60 first order rate constant, kd29 = 7e-05 second order rate constant, k32 = 6 first order rate constant, kd32 = 2.4e-05 second order rate constant, k33 = 12 first order rate constant, kd33 = 0.0021 second order rate constant, k34 = 1.8 first order rate constant, kd34 = 0.00045 second order rate constant, k35 = 0.09 first order rate constant, kd35 = 0.00045 second order rate constant, Km36 = 2e+14 molecules, Vm36 = 61200 flux, k37 = 18 first order rate constant, kd37 = 9e-05 second order rate constant, k40 = 0.003 second order rate constant, kd40 = 3.84 first order rate constant, k41 = 0.003 second order rate constant, kd41 = 2.574 first order rate constant, k42 = 0.007 second order rate constant, kd42 = 12 first order rate constant, k43 = 60 first order rate constant, k44 = 0.00111 second order rate constant, kd44 = 1.0998 first order rate constant, k45 = 210 first order rate constant, k47 = 174 first order rate constant, k48 = 0.00143 second order rate constant, kd48 = 48 first order rate constant, k49 = 3.48 first order rate constant, k50 = 2.5e-05 second order rate constant, kd50 = 30 first order rate constant, k52 = 0.00534 second order rate constant, kd52 = 1.98 first order rate constant, k53 = 960 first order rate constant, k55 = 342 first order rate constant, k56 = 0.00145 second order rate constant, kd56 = 36 first order rate constant, k57 = 16.2 first order rate constant, k58 = 0.0005 second order rate constant, kd58 = 30 first order rate constant, k59 = 18 first order rate constant, k60 = 0.04002 first order rate constant, k61 = 0.01002 first order rate constant
  k5 = {1.55 if C < 3100; 0.2 if C > 100000; otherwise (C * (-1.35e-05) + 1.55) / 1}